MNXR131322: carboxylesterase

Reaction: 5'-D-Valyl-gemcitabine + H2O = gemcitabine + D-valine
Not balanced or not checked.
EC numbers: 3.1.1.1 (carboxylesterase)

The same reaction in each source database:
- SABIO-RK 12432: H2O + 5'-D-Valyl-gemcitabine = D-Valine + Gemcitabine
